Candidate Homo sapiens genes, from OCR of the figure and alias matching: COP1

Caption: Schematic illustration of UV-B perception, signaling and responses in Arabidopsis (scheme adapted for UV-B from ).Plants sense UV-B with the UVR8 photoreceptor. Activation of UVR8 leads to interaction with the E3 ubiquitin ligase COP1 and stabilization of the bZIP transcription factor HY5 that relays the UV-B signal resulting in changes in gene expression. Among the suite of UV-B-responsive genes are those that encode proteins that function in UV-B-induced photomorphogenesis and acclimation. These include proteins involved in UV protection (e.g. phenylpropanoid biosynthesis pathway contributing UV-B-absorbing sunscreen pigments), scavenging of reactive oxygen species (antioxidants), DNAdamage repair (e.g. photolyases) and hypocotyl growth inhibition. Also, the WD40-repeat proteins RUP1 and RUP2 are induced upon UV-B, which facilitate negative feedback of the UV-B signalling pathway by directly inactivating UVR8.
Paper: The UVR8 UV-B Photoreceptor: Perception, Signaling and Response. Kimberley Tilbrook, et al. Arabidopsis Book. 2013;11:e0164. PMC3711356, F2
Pathway figure: Schematic illustration of UV-B perception, signaling and responses in Arabidopsis (scheme adapted for UV-B from ).Plants sense UV-B with the UVR8 photoreceptor
